Arf-GAP with Rho-GAP domain, ANK repeat and PH domain-containing protein 3 (gene ARAP3, UniProt Q8WWN8, HMDBP14134); also called Centaurin-delta-3, Cnt-d3

Organism: Homo sapiens
Specific function: Phosphatidylinositol 3,4,5-trisphosphate-dependent GTPase-activating protein that modulates actin cytoskeleton remodeling by regulating ARF and RHO family members. Is activated by phosphatidylinositol 3,4,5-trisphosphate (PtdIns(3,4,5)P3) binding. Can be activated by phosphatidylinositol 3,4-bisphosphate (PtdIns(3,4,5)P2) binding, albeit with lower efficiency. Acts on ARF6, RAC1, RHOA and CDC42. Plays a role in the internalization of anthrax toxin.
Domains: PH (PF00169), RA (PF00788), SAM_2 (PF07647), RhoGAP (PF00620), ArfGap (PF01412)

Pathways:
cAMP signaling pathway (map04024); Endocytosis (map04144); Rap1 signaling pathway (map04015)

Associated metabolites:
Phosphatidylinositol 3,4,5-trisphosphate

Gene Ontology:
Biological process: regulation of small GTPase mediated signal transduction; vesicle-mediated transport; signal transduction; cytoskeleton organization
Cellular component: cytoskeleton; ruffle; lamellipodium; plasma membrane; cytosol
Molecular function: metal ion binding; phosphatidylinositol-3,4-bisphosphate binding; GTPase activator activity; phosphatidylinositol-3,4,5-trisphosphate binding

References:
PMID 14702039, PMID 18669648, PMID 16959974, PMID 15372022, PMID 11804589, PMID 17314030, PMID 23186163, PMID 21406692, PMID 12015138, PMID 15569923, PMID 19765305